MNXR165612: cytokinin dehydrogenase

Reaction: AH2 (MNXM1105763) + 3-methyl-2-butenal (MNXM1359) + adenine (MNXM168) = A (MNXM35) + N(6)-dimethylallyladenine (MNXM727256) + H2O (WATER)
Not balanced or not checked.
Compounds:
- AH2 (MNXM1105763; chebi:17499), H4*, charge 0, SMILES [H][*]([H])([H])[H]
- 3-methyl-2-butenal (MNXM1359; chebi:15825), C5H8O, charge 0, SMILES CC(C)=CC=O
- adenine (MNXM168; chebi:16708), C5H5N5, charge 0, SMILES NC1=C2N=CNC2=NC=N1
- A (MNXM35; chebi:13193), H4*, charge 0, SMILES [H][*]([H])([H])[H]
- N(6)-dimethylallyladenine (MNXM727256; chebi:17660), C10H13N5, charge 0, SMILES CC(C)=CCNC1=C2N=CNC2=NC=N1
- H2O (WATER; mnx:WATER), H2O, charge 0, SMILES [H]O[H]
EC numbers: 1.5.99.12 (cytokinin dehydrogenase)

The same reaction in each source database:
- Rhea 13625: N(6)-dimethylallyladenine + A + H2O = 3-methyl-2-butenal + adenine + AH2
